Organism: Homo sapiens
Source: HGNC, functional category of intercellular communication
Parent category: ion channel

Members (14):
1. CACNA1A, CACNA1B, CACNA1C, CACNA1D, CACNA1E, CACNA1F, CACNA1G, CACNA1H, CACNA1I, CACNA1S, CACNA2D1, CACNA2D2, CACNA2D3, CACNA2D4

Category: calcium voltage gated